Relations of Homo sapiens SLC38A6 in Comparative Toxicogenomics Database, through Pathway Commons
This database curates links between chemicals and genes. Its gene-to-gene pairs are inferred by rule, often only because both genes are linked to the same chemical, so the cited papers may not show a direct effect.

SLC38A6 has its expression controlled by NOG [PMID 27188386].
SLC38A6 is affected by (-)-epigallocatechin 3-gallate [PMID 22079256]; Arsenic Trioxide [PMID 27829220]; FR900359 [PMID 37730182]; N-methyl-4-phenylpyridinium [PMID 24810058]; Resveratrol [PMID 23557933]; aflatoxin B1 [PMID 27153756]; aflatoxin M1 [PMID 30928695]; belinostat [PMID 26272509, 27188386]; benzo[a]pyrene [PMID 21632981, 26238291]; bisphenol A [PMID 29275510, 31601247, 34585602]; bortezomib [PMID 20977926]; carcinogenic agent [PMID 22269147]; cisplatin [PMID 27392435]; cyclosporin A [PMID 20106945, 25562108, 27989131]; diazinon [PMID 22964155]; dicrotophos [PMID 28302478]; dorsomorphin [PMID 27188386]; mercury dibromide [PMID 26272509, 27188386]; methyl methanesulfonate [PMID 23649840]; methylmercury chloride [PMID 28001369]; mutagen [PMID 22269147]; p-chloromercuribenzoic acid [PMID 26272509, 27188386]; panobinostat [PMID 27188386]; paracetamol [PMID 29067470]; phenylmercury acetate [PMID 26272509, 27188386].
SLC38A6 is affected by potassium chromate [PMID 22079256]; quercetin [PMID 21632981]; sodium dichromate [PMID 17685462]; sulforaphane [PMID 31838189]; sunitinib [PMID 31533062]; temozolomide [PMID 31758290]; testosterone [PMID 33359661]; testosterone enanthate [PMID 17440010]; tris(2-butoxyethyl) phosphate [PMID 29024780]; valproic acid [PMID 17963808, 23179753, 24383497, 24935251, 25979313, 26272509 and 2 more]; vorinostat [PMID 27188386]; zidovudine [PMID 24292225].